An enzyme

Name of this enzyme: Transferred to 1.11.1.23
EC 1.14.19.7
Class: Oxidoreductases > Acting on paired donors, with incorporation or reduction of molecular oxygen > With oxidation of a pair of donors resulting in the reduction of O2 to two molecules of water

Comment
  Transferred entry: (S)-2-hydroxypropylphosphonic acid epoxidase. Now EC 1.11.1.23, (S)-2-hydroxypropylphosphonic acid epoxidase.

History
  EC 1.14.19.7 created 2011, deleted 2014
